Glycan: (Gal)4 (GlcNAc)5 (Man)3
KEGG glycan G04157

Properties
Mass: 2169
Composition: (Gal)4 (GlcNAc)5 (Man)3

Cross-references
CCSD
GlyTouCan: G79298QI
JCGGDB: JCGG-STR010736
